EC 7.5.2.9: ABC-type D-galactofuranose transporter

Reaction catalysed:
- D-galactofuranose(out) + ATP + H2O = D-galactofuranose(in) + ADP + phosphate + H(+)
Other names: D-galactofuranose ABC transporter; D-galactofuranose transporting ATPase
Comments:
- ATP-binding cassette (ABC) type transporter, characterized by the presence of two similar ATP-binding domains/proteins and two integral membrane domains/proteins.
- The enzyme from Escherichai coli interacts with a periplasmic substrate binding protein and mediates the high affinity uptake of D-galactofuranose.
- The periplasmic binding protein exhibits selective binding of D-galactofuranose over D-galactopyranose.
Class: Translocases (EC 7.-.-.-) > Catalysing the translocation carbohydrates and their derivatives (EC 7.5.-.-) > Linked to the hydrolysis of a nucleoside triphosphate (EC 7.5.2.-)
Rhea reactions: D-galactofuranose(out) + ATP + H2O = D-galactofuranose(in) + ADP + phosphate + H(+) (RHEA:61716)

Swiss-Prot proteins (2 in 2 organisms):
- Escherichia coli (strain K12): ytfR (Q6BEX0)
- Escherichia coli O157:H7: ytfR (P63299)
